Pathway figure: Prostate Cancer Review: Genetics, Diagnosis, Treatment Options, and Alternative Approaches
Paper: Prostate Cancer Review: Genetics, Diagnosis, Treatment Options, and Alternative Approaches. Mamello Sekhoacha, et al. Molecules. 2022 Sep;27(17):5730. PMC9457814, F2
Candidate Homo sapiens genes, from OCR of the figure and alias matching: AR, TF, MTOR, TDH
Candidate Mus musculus genes, from OCR of the figure and alias matching: Ar, Mtor, Dh, Tdh

Caption: The function of AR signaling in prostate cancer and development: (A) Prostate homeostasis is maintained in a healthy prostate via reciprocal signaling between the stromal and epithelial layers; (B) normal prostate cells are converted into cancer initiating cells by unknown mechanisms, histological evidence of prostatic intraepithelial neoplasia and early cancer lesions appears, cells at the basal layer express higher levels of AR in response to this event; (C) cellular and molecular alterations occur in prostate adenocarcinoma, resulting in luminal cells with the AR transcriptional pathway; (D) Prostate cancer cells in CRPC maintain AR activity through other mechanisms (including upregulation of AR and its splice variants, intra-tumoral androgen synthesis, cross communicate with other signal pathways, and increased/altered expression of AR cofactors) as the availability of androgen from the blood steam becomes limited [].
